References for The Lipopeptaibol (Lipopeptaibol) Family (TC 1.D.28)

Becucci, L., F. Maran, and R. Guidelli. (2012). Probing membrane permeabilization by the antibiotic lipopeptaibol trichogin GA IV in a tethered bilayer lipid membrane. Biochim. Biophys. Acta. 1818: 1656-1662.
De Zotti, M., B. Biondi, F. Formaggio, C. Toniolo, L. Stella, Y. Park, and K.S. Hahm. (2009). Trichogin GA IV: an antibacterial and protease-resistant peptide. J Pept Sci 15: 615-619.
De Zotti, M., B. Biondi, Y. Park, K.S. Hahm, M. Crisma, C. Toniolo, and F. Formaggio. (2012). Antimicrobial lipopeptaibol trichogin GA IV: role of the three Aib residues on conformation and bioactivity. Amino Acids 43: 1761-1777.
Dzuba, S.A. and J. Raap. (2013). Spin-Echo Electron Paramagnetic Resonance (EPR) Spectroscopy of a Pore-Forming (Lipo)Peptaibol in Model and Bacterial Membranes. Chem Biodivers 10: 864-875.
Peggion, C., F. Formaggio, M. Crisma, R.F. Epand, R.M. Epand, and C. Toniolo. (2003). Trichogin: a paradigm for lipopeptaibols. J Pept Sci 9: 679-689.
Syryamina, V.N., M. De Zotti, C. Peggion, F. Formaggio, C. Toniolo, J. Raap, and S.A. Dzuba. (2012). A molecular view on the role of cholesterol upon membrane insertion, aggregation, and water accessibility of the antibiotic lipopeptide trichogin GA IV as revealed by EPR. J Phys Chem B 116: 5653-5660.